Drug: Imipenem and cilastatin sodium (JP19)
KEGG drug D00344
Also called: Primaxin (TN)

Properties
Component: Imipenem hydrate, Cilastatin sodium

Efficacy
Antibacterial

Diseases
Bacterial endocarditis

Targets
penicillin binding protein

Classification
Anatomical Therapeutic Chemical (ATC) classification > J ANTIINFECTIVES FOR SYSTEMIC USE > J01 ANTIBACTERIALS FOR SYSTEMIC USE > J01D OTHER BETA-LACTAM ANTIBACTERIALS > J01DH Carbapenems > J01DH51 Imipenem and cilastatin
USP drug classification > Antibacterials > Carbapenems > Cilastatin Sodium/ Imipenem
Therapeutic category of drugs in Japan > 6  Agents against pathologic organisms and parasites > 61  Antibiotics > 613  Acting mainly on gram-positive and gram-negative bacteria > 6139  Others
Antimicrobials > Antibacterials > Cell wall biosynthesis inhibitor, beta-lactam > Carbapenem
Antimicrobials abbreviations > Antibacterials > Cell wall biosynthesis inhibitor, beta-lactam > Carbapenem
Drugs listed in the Japanese Pharmacopoeia > Chemicals

Comment
Therapeutic category: 6139
ATC code: J01DH51
Product: D00344<JP/US>

Cross-references
PubChem: 7847410
ChEBI: 5880
